Identification of Hair Growth Promoting Components in the Kernels of Prunus mira Koehne and Their Mechanism of Action
Identification of Hair Growth Promoting Components in the Kernels of Prunus mira Koehne and Their Mechanism of Action. You Zhou, et al. Molecules. 2022 Aug;27(16):5242. PMC9412337, F17

Wnt/β-catenin signaling pathway.
